fatty-acid peroxygenase
Rhea reaction RHEA:46032

Enzyme classification: EC 1.11.2.4, fatty-acid peroxygenase
Equation: tetradecanoate + H2O2 = (2S)-hydroxytetradecanoate + H2O
Participants:
- tetradecanoate: CHEBI:30807; formula C14H27O2, charge -1; SMILES CCCCCCCCCCCCCC(=O)[O-]
- H2O2 [hydrogen peroxide]: CHEBI:16240; formula H2O2, charge 0; SMILES OO
- (2S)-hydroxytetradecanoate [(2S)-2-hydroxytetradecanoate]: CHEBI:85637; formula C14H27O3, charge -1; SMILES CCCCCCCCCCCC[C@H](O)C(=O)[O-]
- H2O [water]: CHEBI:15377; formula H2O, charge 0; SMILES O
Reaction SMILES (left to right): CCCCCCCCCCCCCC(=O)[O-].[H]OO[H]>>CCCCCCCCCCCC[C@H](O)C(=O)[O-].[H]O[H]
Status: approved, chemically balanced.
Specific form of: a 1,2-saturated fatty acid + H2O2 = a 2-hydroxy fatty acid + H2O (RHEA:48360)

Enzymes curated in Swiss-Prot (1 proteins, 1 organisms):
- Bacillus subtilis (strain 168): cypC, Fatty-acid peroxygenase (O31440; physiological direction left-to-right; experimental; PMID:10529095)

Literature: PMID:10529095
